MNXR155971: Absorption Or Uptake of 13-Docosenoic Acid into Cells

Reaction: (13Z)-docosenoyl-CoA (MNXM1103851) [side 1] + diphosphate (MNXM11) [side 1] + AMP (MNXM728294) [side 1] = (13Z)-docosenoate (MNXM11520) [side 2] + ATP (MNXM3) [side 1] + CoA (MNXM727276) [side 1]
Mass and charge balanced. Transport between compartments.
Compounds:
- (13Z)-docosenoyl-CoA (MNXM1103851; chebi:74068), C43H72N7O17P3S, charge -4, SMILES CCCCCCCC/C=C\CCCCCCCCCCCC(=O)SCCNC(=O)CCNC(=O)[C@H](O)C(C)(C)COP(=O)([O-])OP(=O)([O-])OC[C@H]1O[C@@H](N2C=NC3=C2N=CN=C3N)[C@H](O)[C@@H]1OP(=O)([O-])[O-]
- diphosphate (MNXM11; chebi:33019), HO7P2, charge -3, SMILES [H]OP(=O)([O-])OP(=O)([O-])[O-]
- AMP (MNXM728294; chebi:456215), C10H12N5O7P, charge -2, SMILES NC1=NC=NC2=C1N=CN2[C@@H]1O[C@H](COP(=O)([O-])[O-])[C@@H](O)[C@H]1O
- (13Z)-docosenoate (MNXM11520; chebi:32393), C22H41O2, charge -1, SMILES CCCCCCCC/C=C\CCCCCCCCCCCC(=O)[O-]
- ATP (MNXM3; chebi:30616), C10H12N5O13P3, charge -4, SMILES NC1=NC=NC2=C1N=CN2[C@@H]1O[C@H](COP(=O)([O-])OP(=O)([O-])OP(=O)([O-])[O-])[C@@H](O)[C@H]1O
- CoA (MNXM727276; chebi:57287), C21H32N7O16P3S, charge -4, SMILES CC(C)(COP(=O)([O-])OP(=O)([O-])OC[C@H]1O[C@@H](N2C=NC3=C2N=CN=C3N)[C@H](O)[C@@H]1OP(=O)([O-])[O-])[C@@H](O)C(=O)NCCC(=O)NCCS

The same reaction in each source database:
- BiGG DOCO13EFATP (Absorption Or Uptake of 13-Docosenoic Acid into Cells): AMP C10H12N5O7P [cytosol] + Diphosphate [cytosol] + 13-Docosenoyl Coenzyme A [cytosol] = ATP C10H12N5O13P3 [cytosol] + Coenzyme A [cytosol] + 13Z)-13-docosenoic acid [extracellular]
- VMH DOCO13EFATP: ATP [cytosol] + Coenzyme A [cytosol] + docosenoic acid (C22:1) [extracellular] => AMP [cytosol] + Diphosphate [cytosol] + 13-docosenoylcoa [cytosol]
